Candidate Homo sapiens genes, from OCR of the figure and alias matching: GDF15, PGM3, UAP1, NAGA

Caption: The genes of Y. lipolytica shown were obtained using a BLAST search in the Génolevures database (http://cbi.labri.fr/Genolevures/index.php, []) except YALI0E20207g that was characterized in this work and hexose kinases as indicated below. The numbers 1–12 refer to the reactions shown in the figure. The names of the genes, those of the putatively encoded or characterized proteins and the assignments in Génolevures are: 1) NGT1, NAGA transporter, YALI0D09801g; 2) NAG5, NAGA kinase, YALI0E20207g (functionally characterized in this work; 3) NAG2/DAC1, NAGA-6P deacetylase, YALI0E20163g; 4) NAG1, glucosamine-6P deaminase, YALI0C01419g; 5) GFA1, glutamine-fructose-6P transaminase, YALI0B21428g; 6) GNA1, glucosamine-6P acetylase, YALI0D20152g; 7) AGM1, NAGA-6P isomerase, YALI0E29579g; 8) UAP1/QRI1, NAGA-1P uridyl transferase, YALI0E03146g; 9) CHS3, chitin synthase, YALI0C24354g; 10) Glucose transporter(s), YALI0F19184g, YALI0C06424g, YALI0F06776, YALI0B06391, YALI0B01342 or YALI0C08943 []; 11) GLK1, glucokinase, YALI0E15488g [], or HXK1, YALI0B22308g []; 12) PGI1, phosphoglucose isomerase, YALI0F07711g.
Paper: The Gene YALI0E20207g from Yarrowia lipolytica Encodes an N-Acetylglucosamine Kinase Implicated in the Regulated Expression of the Genes from the N-Acetylglucosamine Assimilatory Pathway. Carmen-Lisset Flores, et al. PLoS One. 2015;10(3):e0122135. PMC4376941, Fig 4
Pathway figure: The Gene YALI0E20207g from Yarrowia lipolytica Encodes an N-Acetylglucosamine Kinase Implicated in the Regulated Expression of the Genes from the N-Acetylglucosamine Assimilatory Pathway
